iSynCJ816: Fructose and mannose metabolism
Organism: Synechocystis sp. PCC 6803
3 reactions and 5 genes.
The model file names no subsystems; reactions are grouped by the subsystem or pathway that their identifiers have in BiGG, VMH, KEGG or MetaCyc, so a group may be only a fragment of its pathway.

reaction | equation | compartment | EC | gene rule | PMID
Mannose 1 phosphate guanylyltransferase | GTP C10H12N5O14P3 + H+ + D-Mannose 1-phosphate → GDP-D-mannose + Diphosphate | cytosol | 2.7.7.13 | SGL_RS17400 or SGL_RS11220 | -
GDP-L-fucose synthase | GDP-4-dehydro-6-deoxy-D-mannose + H+ + Nicotinamide adenine dinucleotide phosphate - reduced ⇌ GDP-L-fucose + Nicotinamide adenine dinucleotide phosphate | cytosol | 1.1.1.271 | SGL_RS01900 | -
D Fructose 1 phosphate D glyceraldehyde 3 phosphate lyase | D-Fructose 1-phosphate ⇌ Dihydroxyacetone phosphate + D-Glyceraldehyde | cytosol | 4.1.2.13 | SGL_RS13385 or SGL_RS11345 | -

Genes: SGL_RS17400, SGL_RS11220, SGL_RS01900, SGL_RS13385, SGL_RS11345